Organism: Thermococcus gammatolerans (strain DSM 15229 / JCM 11827 / EJ3)

Sub-pathway: UMP from uracil
Step 1 of 1: Uracil phosphoribosyltransferase, gene upp (TGAM_1406), UniProt C5A6P6, EC 2.4.2.9
  UMP + diphosphate = 5-phospho-alpha-D-ribose 1-diphosphate + uracil [RHEA:13017]
  Cofactors: Mg(2+)
  Regulation: Allosterically activated by GTP.
  Evidence for the pathway: by sequence model

Pathway: UMP biosynthesis via salvage pathway (pyrimidine metabolism) in Thermococcus gammatolerans (strain DSM 15229 / JCM 11827 / EJ3).
